Thiamine diphosphate biosynthesis in Cupriavidus taiwanensis (strain DSM 17343 / BCRC 17206 / CCUG 44338 / CIP 107171 / LMG 19424 / R1) (Ralstonia taiwanensis (strain LMG 19424))

Class: Cofactor biosynthesis

Member: Phosphomethylpyrimidine synthase, gene thiC (RALTA_A0179), UniProt B2AGF3, EC 4.1.99.17
  5-amino-1-(5-phospho-beta-D-ribosyl)imidazole + S-adenosyl-L-methionine = 4-amino-2-methyl-5-(phosphooxymethyl)pyrimidine + CO + 5'-deoxyadenosine + formate + L-methionine + 3 H(+) [RHEA:24840]
  Cofactors: [4Fe-4S] cluster
  Function: Catalyzes the synthesis of the hydroxymethylpyrimidine phosphate (HMP-P) moiety of thiamine from aminoimidazole ribotide (AIR) in a radical S-adenosyl-L-methionine (SAM)-dependent reaction.
  Evidence for the pathway: by sequence model
Member: Thiazole synthase, gene thiG (RALTA_A0182), UniProt B2AGF6, EC 2.8.1.10
  [ThiS sulfur-carrier protein]-C-terminal-Gly-aminoethanethioate + 2-iminoacetate + 1-deoxy-D-xylulose 5-phosphate = [ThiS sulfur-carrier protein]-C-terminal Gly-Gly + 2-[(2R,5Z)-2-carboxy-4-methylthiazol-5(2H)-ylidene]ethyl phosphate + 2 H2O + H(+) [RHEA:26297]
  Location: Cytoplasm
  Evidence for the pathway: by sequence model
